Pathway figure: Astrocytes inducing motor neuron damage through the TRAIL‐DR5 pathway
Paper: Astrocytes Contribute to Motor Neuron Degeneration in ALS via the TRAIL‐DR5 Signaling Pathway. Kangqin Yang, et al. J Neurochem. 2025 Jul 11;169(7). PMC12246772, F5
Automatic matches of the figure's words to Homo sapiens gene names (unchecked): FADD, MLKL, GSDMD, BCL2
Automatic matches of the figure's words to Mus musculus gene names (unchecked): Fadd, Mlkl, Gsdmd, Bcl2

Caption: Schematic diagram of astrocytes inducing motor neuron damage through the TRAIL‐DR5 pathway. In ALS, astrocytes induce motor neuron death through the secretion of TRAIL. TRAIL binds to death receptor 5 (DR5) on motor neurons, leading to the upregulation of genes associated with oxidative stress, apoptosis, pyroptosis, and necroptosis. This molecular cascade ultimately facilitates motor neuron death. (by figdraw)
